Reaction: H(+) [side 1] + PA(18:2(9Z,12Z)/18:3(9Z,12Z,15Z)) [side 2] + ADP [side 1] + phosphate [side 1] = PA(18:2(9Z,12Z)/18:3(9Z,12Z,15Z)) [side 1] + ATP [side 1] + H2O [side 1]
Mass and charge balanced. Transport between compartments.
Compounds:
- H(+) (MNXM1; mnx:PROTON), H, charge 1, SMILES [H+]
- PA(18:2(9Z,12Z)/18:3(9Z,12Z,15Z)) (MNXM32569; chebi:232746), C39H67O8P, charge 0, SMILES CC/C=C\C/C=C\C/C=C\CCCCCCCC(=O)O[C@H](COC(=O)CCCCCCC/C=C\C/C=C\CCCCC)COP(=O)(O)O
- ADP (MNXM40333; chebi:456216), C10H12N5O10P2, charge -3, SMILES NC1=NC=NC2=C1N=CN2[C@@H]1O[C@H](COP(=O)([O-])OP(=O)([O-])[O-])[C@@H](O)[C@H]1O
- phosphate (MNXM9; chebi:43474), HO4P, charge -2, SMILES [H]OP(=O)([O-])[O-]
- ATP (MNXM3; chebi:30616), C10H12N5O13P3, charge -4, SMILES NC1=NC=NC2=C1N=CN2[C@@H]1O[C@H](COP(=O)([O-])OP(=O)([O-])OP(=O)([O-])[O-])[C@@H](O)[C@H]1O
- H2O (WATER; mnx:WATER), H2O, charge 0, SMILES [H]O[H]

The same reaction in each source database:
- ModelSEED: H2O [inside] + ATP [inside] + 1-(9Z,12Z-octadecadienoyl)-2-(9Z,12Z,15Z-octadecatrienoyl)-sn-glycero-3-phosphate [inside] = ADP [inside] + Phosphate [inside] + H+ [inside] + 1-(9Z,12Z-octadecadienoyl)-2-(9Z,12Z,15Z-octadecatrienoyl)-sn-glycero-3-phosphate [outside]

Names: Mg2+-ATPase; 3.6.3.1-RXN.ce.metaexp.CPD-8273_CPD-8273; ATP phosphohydrolase (phospholipid-flipping); aminophospholipid-transporting ATPase; flippase; phospholipid-translocating ATPase
EC numbers: 3.6.3.1 (Transferred entry: 7.6.2.1)
Source identifiers: ModelSEED rxn18237
MetaNetX MNXR174564
